Soil Pollutants
Anas platyrhynchos, Comparative Toxicogenomics Database, MeSH D012989

Soil Pollutants results in decreased activity of protein:
- ALAD (PMID 16446990)
